MTF2: innate immunity interactions
Curated in InnateDB. Organism: Homo sapiens.

- EZH2 interacts with MTF2 (physical association). affinity chromatography technology, PMID 20123894; anti bait coimmunoprecipitation, epithelial cell, prostate gland, PMID 24457600; affinity chromatography technology, PMID 24457600
- SUZ12 interacts with MTF2 (physical association). affinity chromatography technology, PMID 20123894; anti bait coimmunoprecipitation, epithelial cell, prostate gland, PMID 24457600; affinity chromatography technology, PMID 24457600